Signalling to p38 via RIT and RIN

Organism: Homo sapiens
Source: Reactome R-HSA-187706; GO: small GTPase-mediated signal transduction (GO:0007264)

Part of: Signalling to ERKs

RIT and RIN are two small guanine nucleotide binding proteins that share more than 50% sequence identity with RAS, including highly conserved core effector domains. Unlike RAS, the C termini of RIT and RIN lack a typical prenylation motif (CAAX, XXCC, or CXC) required for the association of RAS proteins with the plasma membrane. RIT is expressed in all tissues, whereas RIN is neuron-specific. They have similar signalling properties and are activated by NGF through unknown exchange factors. They signal to ERKs and p38 MAP kinase. They mainly lead to p38 activation via the BRAF-MEK kinase cascade.
References, PMID: 10712923

Steps in order:

Step 1. TRKA recruits RIT and RIN
TrkA can bind the Ras subfamly members RIT and RIN.
RIT/RIN-GDP + Activated TrkA receptor complex → Active TrkA receptor complex:RIT/RIN-GDP
Takes place in: plasma membrane
Where:
  RIT/RIN-GDP = complex of RIT/RIN, GDP
  RIT/RIN = any of RIT1, RIT2
  Activated TrkA receptor complex = complex of 2 p-5Y-NTRK1, beta-NGF homodimer
  p-5Y-NTRK1: with O4'-phospho-L-tyrosine at 496, O4'-phospho-L-tyrosine at 676, O4'-phospho-L-tyrosine at 680, O4'-phospho-L-tyrosine at 681, O4'-phospho-L-tyrosine at 791
  beta-NGF homodimer = complex of 2 NGF
  Active TrkA receptor complex:RIT/RIN-GDP = complex of RIT/RIN-GDP, Activated TrkA receptor complex
Follows, from another pathway: TrkA receptor autophosphorylates (in TRKA activation by NGF)
Leads to: step 2

Step 2. RIT/RIN are activated
RIT and RIN are activated by neurotrophins through unknown exchange factors. Activation reaches a maximal level between 5 and 15 min after NGF stimulation and remains elevated for at least 2 h. RIN, which is neuron-specific, might function as a component of a neuron specific B-RAF signalosome complex, in which RIN provides spatial and/or substrate specificity to the B-RAF-MEK kinase cascade to direct stimulation of p38 signaling.
GTP [cytosol] + Active TrkA receptor complex:RIT/RIN-GDP [plasma membrane] → GDP [cytosol] + Active Trk receptor complex:RIT/RIN-GTP [plasma membrane]
Catalysed by: Guanine nucleotide exchange factor [cytosol], guanyl-nucleotide exchange factor activity
Where:
  Active Trk receptor complex:RIT/RIN-GTP = complex of RIT/RIN-GTP, Activated TrkA receptor complex
  RIT/RIN-GTP = complex of RIT/RIN, GTP
Leads to: step 3

Step 3. RIT/RIN-GTP binds B-RAF
Once activated by RIT or RIN, B-RAF activates, through MEK, the p38 MAP kinase. Whereas RIN appears to activate p38 (specifically the p38-alpha isoform) but not the ERKs, RIN was described to activate ERK1/ ERK2 as well, although to a much lower extent than p38. RIN signaling gives rise to sustained activation of p38 MAP kinase.
Active Trk receptor complex:RIT/RIN-GTP [plasma membrane] + B-RAF [cytosol] → Active Trk receptor complex:RIT/RIN-GTP:B-RAF [plasma membrane]
Where:
  B-RAF = complex of 2 Zn2+, BRAF
  Active Trk receptor complex:RIT/RIN-GTP:B-RAF = complex of RIT/RIN-GTP, B-RAF, Activated TrkA receptor complex

Participating genes (5): BRAF, NGF, NTRK1, RIT1, RIT2